Regulon: CadR-PbrR regulon
Species: Acidovorax avenae subsp. citrulli AAC00-1
Database: RegPrecise 3
Biological process: Lead resistance; Cadmium resistance
Effector: Lead ion, (Pb2+); Cadmium, ion (Cd2+)
Regulator family: MerR
Regulator locus tag: Aave_1816
Regulog: CadR-PbrR - Comamonadaceae
Regulator type: Transcription factor
Regulation mode: activator
Size: 1 genes in 1 operons
Method: comparative genomics reconstruction; positions are relative to the first gene's start codon

Regulated operons:
- cadA. Site: ACCTTGAAGCGGCTTGAAGGT at -328 (score 5.2). Genes: cadA (Aave_1815): Lead, cadmium, zinc and mercury transporting ATPase (EC 3.6.3.3).
